diethyl-1,3,6,8-tetrahydro-1,3,6,8-tetraoxobenzo(lmn)(3,8)phenanthroline-2,7-diacetate
Homo sapiens, Comparative Toxicogenomics Database, MeSH C552250

Interactions in context:
- diethyl-1,3,6,8-tetrahydro-1,3,6,8-tetraoxobenzo(lmn)(3,8)phenanthroline-2,7-diacetate inhibits the reaction [1-Methyl-4-phenylpyridinium promotes the reaction [SNCA protein binds to SNCA protein]] (PMID 23754278)
